A human gene variant entry

Variations
mutations; OmimVar: 609427

Networks
Cadherin signaling (nt06549)

Diseases
Deafness, autosomal recessive (H00605)

Name of this variant: LHFPL5 mutation
KEGG variant 222662v1, Homo sapiens
Type: Loss of function
Gene: LHFPL5  LHFPL tetraspan subfamily member 5 protein

References
Shabbir MI et al. Mutations of human TMHS cause recessively inherited non-syndromic hearing loss. J Med Genet 43:634-40 (2006) PMID:16459341
